Ortholog: methylated-DNA-protein-cysteine methyltransferase related protein
KEGG ortholog K07443
Symbol: ybaZ

Functional classification:
* KEGG Orthology (KO) > Not Included in Pathway or Brite > Unclassified: genetic information processing > Replication and repair

Genes in model organisms:
* Escherichia coli K-12 MG1655: ybaZ
* Schizosaccharomyces pombe (fission yeast): atl1
* Mycobacterium tuberculosis H37Rv: Rv3204
* Pseudomonas aeruginosa PAO1: PA4392

Cross-references:
* COG: COG3695

References:
* Chen CS et al. A proteome chip approach reveals new DNA damage recognition activities in Escherichia coli. Nat Methods 5:69-74 (2008) doi:10.1038/nmeth1148
* Mazon G et al. Alkyltransferase-like protein (eATL) prevents mismatch repair-mediated toxicity induced by O6-alkylguanine adducts in Escherichia coli. Proc Natl Acad Sci U S A 107:18050-5 (2010) doi:10.1073/pnas.1008635107
* Pearson SJ et al. A novel DNA damage recognition protein in Schizosaccharomyces pombe. Nucleic Acids Res 34:2347-54 (2006) doi:10.1093/nar/gkl270
